sodium arsenite (part 4 of 66)
Homo sapiens, Comparative Toxicogenomics Database, MeSH C017947

- HSD17B11, HSD17B7P2, HSP90B3P, HSPA5, HSPA5P1, HSPG2, HYPK, ICA1, IER3-AS1, IFTAP, IGDCC3, IGFL1P1, IHH, IKBKG, IL1RAPL2, INKA2-AS1, INPP4B, IRX1, ITGA4, ITGA6-AS1, IZUMO4, JDP2, JHY, JOSD2, KCNB2, KCNG1, KCNIP4, KCNS3, KCP, KDM4A-AS1, KDM6A, KDM7A, KIF23-AS1, KLF12, KLF8, KLF9, KLHL29, KLHL3, KLHL5, KLRD1, KMO, KRABD5, KRCC1, KRT17P2, KRTAP2-3, KRTAP5-AS1, L3MBTL2-AS1, LAMA4, LAMP3, LARP6, LCA5, LCN12, LCN2, LCTL, LDLRAD2, LENG8-AS1, LGALS4, LGR5, LHFPL5, LIME1, LINC00272, LINC00342, LINC00365, LINC00536, LINC00662, LINC01122, LINC01133, LINC01138, LINC01140, LINC01176, LINC01278, LINC01410, LINC01503, LINC01564, LINC01589, LINC01881, LINC01931, LINC01932, LINC01933, LINC02015, LINC02035, LINC02057, LINC02234, LINC02263, LINC02541, LINC02614, LINC02615, LINC02795, LINC02798, LINC02869, LINC02870, LINC02893, LIX1L-AS1, LLGL1, LMBRD1, LMCD1, LMO7-AS1, LNX2, LONP1, LONRF1, LPAL2, LPP-AS2, LRCH2, LRIF1, LRP2, LRRC17, LRRC37A16P, LRRC7, LRRC75A, LSMEM2, LUC7L, LUM, LURAP1L, LURAP1L-AS1, LXN, LZTFL1, MAGI1, MAL2-AS1, MAMDC2, MAMDC4, MAN1A1, MAN2B2, MAP1B, MAP1S, MAP2, MAP3K20-AS1, MAP6, MAPK10, MARCKSL1, MARCO, MATN3, MCOLN3, MCRIP1, MDC1-AS1, MED4-AS1, MED8-AS1, MEGF6, MEIOC, MET, MFF-DT, MFSD8, MGAT4A, MGLL, MICALL2, MIF-AS1, MILR1, MIR101-1, MIR101-2, MIR1255A, MIR1282 (PMID 34032870)
- MIR1287, MIR132, MIR144, MIR150, MIR181A1, MIR181A2, MIR181A2HG, MIR181B2, MIR186, MIR194-1, MIR194-2, MIR195, MIR200CHG, MIR205HG, MIR215, MIR218-1, MIR218-2, MIR23B, MIR26A1, MIR26A2, MIR27B, MIR29A, MIR302CHG, MIR3167, MIR3192, MIR328, MIR3614, MIR3661, MIR378I, MIR3927, MIR3936, MIR3936HG, MIR424, MIR4286, MIR4429, MIR4433B, MIR4640, MIR4651, MIR4660, MIR4667, MIR4680, MIR4688, MIR4689, MIR4738, MIR4757, MIR4761, MIR4766, MIR4783, MIR4785, MIR497HG, MIR508, MIR509-1, MIR509-2, MIR509-3, MIR548A3, MIR548AL, MIR548AP, MIR548AR, MIR5580, MIR5582, MIR5689HG, MIR5700, MIR600, MIR616, MIR642A, MIR6509, MIR6510, MIR6512, MIR6726, MIR6730, MIR6733, MIR6747, MIR6751, MIR6768, MIR6804, MIR6824, MIR6854, MIR6862-1, MIR6862-2, MIR6867, MIR6876, MIR6891, MIR708, MIR762, MIR7705, MIR7845, MIR7976, MIR933, MIR935, MIRLET7A1HG, MMP15, MMP7, MOSPD1, MPL, MRAS, MRPS9-AS1, MSC-AS1, MSRB3, MSTN, MSTO2P, MT2A, MTCL1, MTFP1, MTMR3, MTRNR2L2, MTUS1, MTUS1-DT, MXD3, MYADM, MYCBP2-AS1, MYH10, MYO15B, MYO3B, MYOCD, MYPN, N4BP2, N4BP2L2, NATD1, NAV2, NBEA, NBPF25P, NCOA7-AS1, NEDD9, NELL2, NEO1, NEURL1, NEXN, NFIB, NFIL3, NICOL1, NIPAL2, NKX2-8, NLRC4, NME2, NMRAL2P, NMRK1, NOXRED1, NPAS2, NPDC1, NPEPPSP1, NPHP3, NPIPP1, NPM1P46, NPNT, NPPB, NPTXR, NR2F2-AS1, NR3C2, NR4A3, NRCAM (PMID 34032870)
- NRG2, NRSN2-AS1, NTF4, NUPR1, NUS1, NWD2, NXNL2, NYAP2, OBI1-AS1, OGT, OLR1, ONECUT3, OPHN1, OR10S1, OR2A20P, OR2A7, OR2A9P, ORAI3, ORMDL1, OSBP2, OSER1, OSR2, OSTC, OVCH2, OXGR1, P2RX5-TAX1BP3, PABPC1L, PABPC4-AS1, PADI2, PAK3, PALLD, PANX2, PAPPA, PAPPA2, PAQR6, PARM1, PARP6, PARP8, PAWR, PAXIP1-AS2, PCAT7, PCDHAC1, PCDHB14, PCOLCE-AS1, PDCD1LG2, PDE1A, PDGFD, PDIA3P1, PDLIM5, PDXDC2P-NPIPB14P, PDXP-DT, PEAR1, PGAM1P5, PGAM1P8, PGBD2, PGGHG, PGM2L1, PGM5P2, PGPEP1, PHC1, PHF11, PHGR1, PHKA2-AS1, PHLDA1, PIGCP1, PIM2, PITRM1-AS1, PKD1L2, PKD1P4, PKD1P5, PKD2, PKD2L2, PKHD1, PKIA, PKN2-AS1, PKP2, PLA2G6, PLB1, PLCG1-AS1, PLCXD2, PLEKHA8, PLEKHA8P1, PLSCR4, PMFBP1, PNISR, PNLIPRP3, PNPLA2, PNPLA8, PNRC1, POLI, POU3F1, PPIC, PPIEL, PPIL6, PPM1E, PPM1M, PPP1R15A, PPP2R5B, PPP3CB-AS1, PPP4R1L, PRKAA2, PRKCG, PRKCZ, PRKG1-AS1, PRKG2, PRMT5-AS1, PROKR2, PRPH, PRR29, PSG1, PSG4, PSG5, PSG8, PSORS1C1, PSTK, PTGIS, PTOV1-AS2, PTP4A1, PTPDC1, PTPN14, PTPN21, PTPRR, PTPRVP, PTRH1, PXDC1, PYCR1, QRICH2, RAB30, RAB39B, RAB6A, RAB8B, RAET1L, RARA-AS1, RASGRF2, RASSF8, RAVER1, RBCK1, RBM22P2, RBM48, RBM5-AS1, RCC2-AS1, RCN1, REEP6, REPS2, RFLNB, RFTN2, RFX3, RGPD6, RGS19, RGS7 (PMID 34032870)
- RHBDL1, RHOQ, RHOT2, RIBC1, RIC3, RIPOR2, RIPPLY3, RNA5SP441, RNF146, RNF185-AS1, RNF217, RNF224, RNF38, RNF43, RNU6-1161P, RNU6-118P, RNU6-26P, RPL11P3, RPL22L1, RPL31P44, RPL5P17, RPL7AP34, RPL7AP8, RPL7P16, RPS10P7, RPS2P32, RPS4XP16, RPS6KA2, RPS6KA6, RPS6KB2-AS1, RPS6KL1, RPSAP47, RRM1-AS1, RRN3P1, RSPH9, RUSC1-AS1, RWDD2A, RXFP1, RXYLT1-AS1, SALL4, SAMD12, SAMD4A, SARM1, SATB1, SBDSP1, SCAND1, SCCPDH, SCEL-AS1, SCIN, SCN3B, SCN9A, SCO2, SCRIB, SDF2L1, SEC23A-AS1, SEC24D, SECISBP2, SECISBP2L, SELENOH, SELENOK, SEMA3B, SEMA7A, SENP8, SERAC1, SERHL, SERPINE2, SESN3, SF3A2, SGK2, SGK3, SGPP1, SGSM1, SH3BGRL2, SH3BP5, SH3BP5-AS1, SIAH1, SIL1, SLA2, SLC10A5, SLC12A6, SLC17A8, SLC1A4, SLC22A15, SLC22A20P, SLC22A3, SLC25A27, SLC25A29, SLC25A5-AS1, SLC2A12, SLC30A4, SLC34A3, SLC35B1, SLC35D4, SLC3A1, SLC41A2, SLC43A1, SLC4A8, SLC5A1, SLC5A10, SLC6A14, SLC6A16, SLC6A2, SLC6A9, SLC7A11, SLC7A7, SLFN5, SLITRK2, SMARCE1, SMCO2, SMG1P2, SMIM14, SMIM15-AS1, SMIM20, SNAI2, SNHG1, SNHG7, SNHG8, SNORA49, SNORA75, SNORD19C, SNX22, SNX24, SNX32, SOHLH2, SOX6, SPAG5-AS1, SPATA1, SPATA17, SPATA21, SPATA6, SPATA6L, SPATA7, SPCS2, SPCS2P4, SPECC1, SPEF2, SPEG, SPIN3, SPIRE1, SPOCD1, SPOCK1, SPOCK2, SPTA1, SPTB, SPTBN4, SPTBN5, SPX, SQSTM1, SRGAP2B, SRGAP2C (PMID 34032870)
- SSBP2, SSTR1, STC2, STEAP3-AS1, STK38, STK38L, STRCP1, STX5-DT, SUGT1P2, SUGT1P4-STRA6LP, SULF1, SUPT3H, SYCP2, SYNE1, SYNGR3, SYNPO2, SYT1, SYT11, SYTL2, SYTL5, SYVN1, TAOK3, TBCEL, TBILA, TBX19, TCEA1P2, TCHHL1, TENM4, TENT4B, TENT5A, TES, TEX56P, TFPI2, TGFB2-AS1, TGM5, THAP12P8, THAP8, THBS3, THBS4, THRB-IT1, THRIL, THUMPD3-AS1, TIGAR, TJP1, TJP2, TLCD2, TLE2, TLE6, TLL1, TMC1, TMC3-AS1, TMC4, TMCC1-DT, TMED5, TMED7, TMEM140, TMEM184A, TMEM184C, TMEM200C, TMEM238, TMEM41B, TMEM45A, TMEM52B, TMEM61, TMEM88, TMIE, TMOD1, TMPRSS7, TMTC2, TNFAIP3, TNFRSF10A-AS1, TNFRSF11B, TNFSF15, TNFSF18, TNFSF4, TNK2-AS1, TPGS1, TPM1-AS, TPPP3, TPT1-AS1, TPTE2P5, TRAF1, TRAF3IP2-AS1, TREH, TRIB1, TRIM22, TRMT9B, MT-TF, MT-TQ, TROAP-AS1, TRPC4, TRPV5, TRPV6, TSC22D3, TSLP, TSNAXIP1, TSPAN12, TSPAN2, TSPAN31, TSPAN8, TSPYL2, TTBK2, TTC33, TTC3-AS1, TTC41P, TUBE1, TXNRD1, UBALD1, UBE2Q1-AS1, UBE2Q2, UBE2Q2P2, UBTD2, UCA1-AS1, UCN2, UFM1, UGDH-AS1, ULBP1, ULK1, UPF3AP3, USP26, USP53, USP54, UXT-AS1, VAC14-AS1, VAX2, VCAM1, VEGFC, VGLL1, VPS35L, WASF1, WASF3, WDR25, WDR38, WDR86, WDSUB1, WEE2-AS1, WNT5B, XG, XKR9, XPOTP1, XRRA1, XYLT1, YIPF4, YPEL1, ZACN, ZBED3, ZBTB10, ZBTB8A, ZC2HC1A, ZCWPW1 (PMID 34032870)
- ZCWPW2, ZDBF2, ZDHHC17, ZFAS1, ZFP82, ZFPM1, ZGPAT, ZKSCAN8, ZKSCAN8P1, ZNF112, ZNF134, ZNF135, ZNF136, ZNF146, ZNF160, ZNF165, ZNF182, ZNF19, ZNF197, ZNF204P, ZNF222, ZNF224, ZNF226, ZNF229, ZNF285, ZNF296, ZNF300, ZNF304, ZNF329, ZNF350, ZNF354A, ZNF358, ZNF383, ZNF391, ZNF419, ZNF426, ZNF431, ZNF449, ZNF461, ZNF506, ZNF516-AS1, ZNF528, ZNF528-AS1, ZNF534, ZNF549, ZNF550, ZNF555, ZNF558, ZNF561-AS1, ZNF568, ZNF569, ZNF570, ZNF583, ZNF594, ZNF600, ZNF605, ZNF610, ZNF614, ZNF616, ZNF627, ZNF628, ZNF630, ZNF674, ZNF703, ZNF711, ZNF713, ZNF75A, ZNF75D, ZNF763, ZNF766, ZNF775, ZNF780B, ZNF790-AS1, ZNF816, ZNF836, ZNF841, ZNF91, ZNF93, ZNHIT2, ZNNT1, ZRANB2-AS1, ZSCAN12P1, ZSCAN18, ZSCAN2, ZSCAN29, ZSCAN30, ZSWIM7, ZXDA, ZXDB (PMID 34032870)
- A1CF, A2M, ABCA6, ABCA8, ABCB11, ABCB4, ABCC6, ABCC6P1, ABCG5, ABCG8, ABL2, ABRACL, ACAA1, ACACB, ACAN, ACE, ACMSD, ACOT12, ACOX2, ACSM2A, ACSM2B, ACSM3, ACSM5, ADAM21, ADAMTSL2, ADCY5, ADCYAP1, ADGRD1, ADH1A, ADH1B, ADH1C, ADH4, ADH6, ADRA1A, AFDN, AFM, AFMID, AGBL2, AGER, AGMAT, AGMO, AGT, AGXT, AGXT2, AHDC1, AHSG, AK9, AKR1C4, AKR1C6P, AKR1D1, ALAD, ALDH8A1, ALDOB, ALPL, AMBP, AMIGO2, AMOT, AMTN, ANG, ANGPTL3, ANGPTL8, ANKDD1B, ANKRD23, ANKRD36B, ANKS1B, ANKS4B, ANO1, ANXA10, APBA1, APCS, APIP, APOA1, APOA2, APOA4, APOA5, APOC1, APOC3, APOE, APOH, APRG1, AQP3, AQP6, AQP7, AQP7P1, AQP7P3, AQP9, ARG1, ARID3A, ARMH2, ARRDC4, ARSF, ART1, ART3, ASB4, ASB9, ASGR1, ASGR2, ATAD2, ATP6V1E2, AVPR2, AZGP1, B3GNT3, BCAS1, BDH1, BIN3-IT1, C10orf143, C11orf97, C14orf180, C19orf12, C19orf67, C1QTNF4, C1QTNF8, C2orf72, C2orf92, C3orf85, C3P1, C4BPA, C4BPB, C5, C6, C6orf141, C8A, C8B, C8G, C8orf58, C8orf74, CA5A, CAB39L, CACNA1C-AS2, CACYBP, CALB2, CALCRL, CAMK2N1, CAPN15, CAPN5, CARMN, CASC22, CASP16P, CCDC116, CCDC170, CCDC198, CCDC8, CCL13, CCL16, CCL26, CCL4, CCL8, CCNC, CD160, CDC20B (PMID 29301061)
- CDHR4, CDO1, CEACAMP3, CEBPA, CECR7, CELA3A, CELF2, CES5A, CFB, CFHR1, CFHR2, CFHR4, CGA, CHAD, CHGA, CHN2, CIDEA, CIDEB, CIMAP1D, CIMIP2A, CLDN14, CLDN7, CLRN3, CNGA1, COL18A1, CPAMD8, CPB2, CREB3L3, CRISP3, CRP, CRYBB3, CRYBG2, CRYZ, CUX2, CXCL13, CYBA, CYMP, CYP1A2, CYP2A6, CYP2A7P1, CYP2B6, CYP2C18, CYP2C19, CYP2C8, CYP2C9, CYP2E1, CYP2J2, CYP3A5, CYP3A7, CYP4A11, CYP4B1, CYP4F2, CYP4F3, CYP4F9P, CYP4Z1, CYP7A1, CYP8B1, DACOR1, DANT2, DAO, DBH-AS1, DDAH1, DEFA8P, DEFB115, DEFB132, DGAT1, DGAT2, DGCR5, DIO1, DLEU2L, DMTF1, DNAH1, DNAH12, DNM1P35, DNMT3L, DOK5, DPYS, DSG1, ECHDC2, ECM2, EDN3, EEF1A2, EFCAB13-DT, EFCC1, EHBP1, EHHADH, ELFN2, ELOVL2, ENPEP, ENPP7, ENTPD8, EPB41L5, EPHA1, EPS8L3, ERI3-IT1, ERICH5, ERP27, ESPN, ETNPPL, EVA1A, EVI5, EXOC3L4, F10, F11, F12, F13B, F2, F5, F7, F9, FABP1, FAM135A, FAM151A, FAM20A, FAM245A, DIPK1B, FAXDC2, FBRSL1, FCRL2, FCRLA, FETUB, FGA, FGB, FGF10, FGF7P6, FGFR3, FGL1, FGR, FILIP1L, FMO2, FMO5, FNDC5, FOLH1, FOLH1B, FOXQ1, FRAS1, FTCD, FUOM, FXYD2, FYN, G0S2, GATA3-AS1, GATM, GBA3, GC, GCGR, GCK, GCKR, GDA, GHR (PMID 29301061)
- GHRL, GJB1, GLDC, GLS2, GLYAT, GLYCTK, GNAS, GNMT, GOLGA6L1, GP1BB, GPAM, GPC5-AS1, GPD1, GPLD1, GPR153, GPR88, GPX2, GRAMD1B, GRAP, GRB14, GRID1, GRIN2D, GRIN3B, GRTP1, GSTM5, GYS2, HAAO, HABP2, HAO1, HAO2, HAPLN4, HBS1L, HEMK1, HHEX, HJV, HLA-DRB5, HLA-F, HMGCS2, HNF1A, HNF1A-AS1, HNF4A, HNRNPA3, HOXA6, HOXA9, HOXA-AS2, HPD, HPGD, HPN, HPR, HPX, HRG, HS1BP3, HS1BP3-IT1, HSD11B1, HSD17B13, HSD17B2, HSD17B3, HSD17B6, HSF5, HULC, ICMT-DT, IFT25, IGF1, IGFALS, IGFBP4, IGFL3, IL33R, IL22RA1, IL6R, IL7, INHA, INHBA, INHBE, INSL4, INSL5, SNHG14, IQCM, ITGA1, ITIH1, ITIH2, ITIH4, ITPR2, IYD, JAKMIP2, JAKMIP2-AS1, KBTBD13, KCNMA1, KCNN1, KCTD7, KHK, KIF12, KIF21A, KIF21B, KLB, KLC3, KLF10, KLF13, KLHL6, KLKB1, KNG1, KRT222, KRT26, KRT6B, KRTAP3-3, LAG3, LCK, LCP1, LCP2, LDLRAD1, LEAP2, LENG8, LINC00222, LINC00261, LINC00463, LINC00470, LINC00543, LINC00545, LINC00588, LINC00605, LINC00693, LINC00702, LINC00880, LINC00911, LINC01093, LINC01151, LINC01191, LINC01204, LINC01215, LINC01252, LINC01277, LINC01282, LINC01348, LINC01376, LINC01386, LINC01474, LINC01486, LINC01493, LINC01501, LINC01605, LINC01690, LINC01702, LINC01727, LINC01743, LINC01787, LINC01831, LINC02086, LINC02103, LINC02223, LINC02302, LINC02361 (PMID 29301061)
- LINC02369, LINC02519, LINC02532, LMX1A, LNCNEF, LRPPRC, LRRC31, LRRC38, LRRC39, LRRC75B, LRRTM1, LTC4S, MAB21L4, MAGEB17, MAGEH1, MALAT1, MAN1B1, MAPK8, MARVELD3, MASP1, MAT1A, MATN2, MBL2, MCF2, MERTK, MFAP5, MFSD2A, MIAT, MICAL1, MINDY4, MIR210HG, MIR3150BHG, MMP19, MMP3, MNS1, MOGAT1, MRC1, MRPL23-AS1, MST1, MTARC1, MTMR11, MTTP, MTUS2, MTX3, MXI1, MYCL, MYO1B, MYOT, MYT1, N4BP2L2-IT2, NAF1, NALF2, NANOGP1, NAT16, NAT8, NAT8B, NBPF3, NCAM2, NECAB2, NFIX, NGFR, NHEG1, NHERF4, NOG, NOS1, NOS2, NR0B2, NR1H4, NR1I2, NR1I3, NR4A2, NR5A2, NRAP, NTF3, NTS, NUPR2, OAF, OASL, ODAD3, ODC1-DT, OGFR-AS1, OLFM1, OLFM2, ONECUT1, OR11H7, OR14A2, OR2T10, OR5H14, OR5H6, OR8I2, ORM1, ORM2, OTC, OVOL1-AS1, PAGE4, PAH, PAQR8, PAQR9, PAQR9-AS1, PARPBP, PATL2, PBXIP1, PCDH15, PCDH18, PCK1, PCP4L1, PDGFA-DT, PDLIM4, PDXP, PEBP4, PECR, PEG10, PFKFB1, PGA4, PGLYRP2, PHF21B, PHYKPL, PID1, PIPOX, PITPNC1, PKD2L1, PLA2G12B, PLA2G1B, PLCXD1, PLG, PLIN5, PNLIPRP2, PNPLA3, POLH, PON1, POU4F1, PPFIA4, PPM1B, PPM1K, PPP1R1A, PPP1R1B, PPP1R3B, PPP5D1P, PRAP1, PRKXP1, PRL, PROC, PRODH2, PROX1, PRR32, PRRG4, PRRT4, PRSS1, PRSS53, PTPN5 (PMID 29301061)
- PTPRK, PURG, PZP, QRFP, RANBP3L, RAPGEF2, RASL11A, RASSF4, RBP4, RCL1, RDH12, RDH16, REEP1, REG1CP, RERE, RGN, RGR, RGS16, RHBDL2, RHCG, RIMBP2, RIMS2, RNF103, RNF125, RNF152, RNF223, ROBO2, ROCR, RORA, ROS1, RPGR, RTN4RL1, RTP3, SAA4, SALL1, SARDH, SCAMP1-AS1, SCARNA13, SCG5, SCGB1D1, SCGB1D2, SCP2, SEC14L4, SELENBP1, SEMA4G, SERPINA10, SERPINA11, SERPINA4, SERPINA6, SERPINA7, SERPINC1, SERPIND1, SERPINF1, SERPINF2, SERPING1, SH3PXD2A, SHMT1, SHROOM1, SHTN1, SLC10A1, SLC12A3, SLC14A1, SLC17A4, SLC17A9, SLC22A1, SLC22A7, SLC22A9, SLC23A3, SLC26A3, SLC27A5, SLC28A1, SLC2A14, SLC2A2, SLC30A10, SLC38A3, SLC38A4, SLC39A14, SLC39A5, SLC45A2, SLC45A4, SLC47A1, SLC51B, SLC5A9, SLC6A1, SLC7A9, SLCO1B1, SLCO2B1, SLIRP-OT1, SLN, SLTM, SMAD2, SMARCA5-AS1, SMCP, SMLR1, SMOC1, SMPD3, SNHG29, SNORA27, SNORA2C, SNORA74A, SNORD103A, SORBS2, SORD, SOWAHA, SPARCL1, SPATA13, SPNS2, SPON2, SPP2, SPRED3, SPRY3, SRCIN1, ST6GAL1, ST7-AS2, STARD10, STARD8, STBD1, STRA6, STXBP5L, SULT2A1, SUSD3, SV2B, SYNRG, SYT17, SYT7, SZT2, TAC4, TAS2R10, TAT, TBC1D22A, TBXA2R, TCF7L2, TDO2, TDRD9, TEX46, TF, THPO, THRSP, TKFC, TM4SF4, TM6SF2, TMED6, TMEM150B, TMEM178A, TMEM89, TMPRSS15, TMPRSS2, TMPRSS5, TMPRSS6, TNFRSF1B (PMID 29301061)
- TNXB, TP53TG5, TREM1, TRHDE-AS1, TSIX, TSL, TSPAN7, TSSC2, TTC28-AS1, TTC39C, TTN, TTPA, TTR, TXNIP, UBE2D3, UBE2E4P, UBQLN3, UBQLNL, UBR4, UGT2B10, UGT2B11, UGT2B15, UGT2B4, UGT2B7, ULK2, UNC5A, UNC5B-AS1, UNC5CL, USP30-AS1, VIL1, VN1R5, VSNL1, VSTM1, VTN, VWA1, VWA8-AS1, WDR33, WDR37, WDR87, XDH, XIST, ZBED3-AS1, ZBTB20-AS2, ZFP90, ZFYVE28, ZG16, ZHX3, ZNF157, ZNF254, ZNF256, ZNF260, ZNF292, ZNF300P1, ZNF347, ZNF430, ZNF773, ZNRD2-DT, ZSCAN5DP (PMID 29301061)
- ABI3BP, ABRAXAS2, ACE2-DT, ACER2, ACTR3, ACTR6, ADAM22, ADAM9, ADCY6, ADGRG6, ADH5, ADK, AKAP7, ANAPC13, ANK3, ANKRD1, ANKRD50, APBB1, ARHGEF9, ARL15, ARL5B, ARL6IP5, ASAH1, ATG5, ATP5F1E, ATP5MJ, ATP5MK, ATP6V0E1, ATP6V1G1, B2M, B3GNT2, B3GNT5, BAIAP2-DT, BCORL1, BHLHE40, BIRC2, BLOC1S2, BLZF1, BMF, BMP2, BPGM, BRK1, BTBD10, BTBD16, BTG2, C1orf74, CADM1, CALD1, CALM2, CAPZA2, CARD14, CARD16, CASC3, CCDC144NL-AS1, CCNL1, CCT8, CD58, CD86, CDC42, CDC42SE2, CDK12, CDK5R1, CDS1, CEMIP2, CEP350, CERKL, CETN2, CFHR3, CFP, CHD7, CHD8, CHMP1B, CHMP5, CITED2, CKAP2, CKS2, CLDN8, CLEC2B, CMPK2, CMTM6, CNIH4, CNTN4, COMMD10, COMMD6, COMMD8, COPRS, COPS2, COPS4, COQ10B, COX7A2, COX7C, COXFA4, CP, CPNE8, CREBL2, CSRNP1, CTIF, CTNNB1, CWC22, CWC25, CWF19L2, CXCL8, CYRIB, DAB2, DAPL1, DDX1, DDX60, DECR1, DENND5A, DEPDC7, DEPP1, DESI2, DHX40, DLX1, DLX2, DMD, DNAJA1, DOC2A, DPH3, DPYSL3, DRAM1, DST, DUSP10, DUSP11, DUSP4, DYNC1I2, DYNLT3, DYRK2, E2F3, EFL1, EGR2, EIF2S2, EIF3E, EIF3M, EIF4A2, ELAPOR1, EMC2, ENC1, EPHA2, EPHA3, EPHA4, EPYC, ERBB4, ESCO1, ETF1, ETFA, EXTL2, EZH1, FAAH2, FAM117B (PMID 39719251)
- FAM171A1, FAM229A, FAP, FBXL5, FEM1C, FER1L4, FGD3, FGFR2, FOLR1, FOSL1, FOXL2NB, FREM2, FRG1CP, FRMD4B, FRMD6, FRS2, FUNDC1, GADD45A, GALNT1, GATA6-AS1, GDI2, GEM, GHITM, GIPR, GKAP1, GLO1, GNAI3, GPBP1, GPC4, GPR15LG, GPR3, GPRASP3, GRAMD2B, GRB10, GRIK2, GRPEL2, GSDME, GSPT2, GTF2B, H2BC18, H4C5, HACD3, HAS2, HAT1, HERC5, HERC6, HEY1, HIBADH, HIGD1A, HIKESHI, HINT1, HLA-DQB1, HLA-DRB1, HMCN1, HSPA1A, HSPB3, HSPB8, HSPH1, ID4, IDI1, IER3, IFFO2, IKBIP, IL1B, IL1RAP, INA, IQCN, IQGAP2, IRAK2, JARID2, JKAMP, KCND1, KGD4, KITLG, KLF11, KLHL15, KRT20, KRT23, KRTAP3-1, LACTB2, LAMTOR3, LAPTM4A, LASP1, LASP1NB, LASTR, LCOR, LHX6, LIMCH1, LINC00641, LINC00885, LINC01239, LINC01963, LINC02518, LINC02677, LINC02815, LRRC34, LTN1, LUZP2, LYPD1, LYPD6, MAFF, MAGEE1, MAML2, MANCR, MAP2K4, MAPK15, MAPRE1, MARCHF7, MDGA1, MED1, MED6, MED7, MEF2C, MEGF9, MEIS2, MEX3A, MFGE8, MFSD1, MGAM, MGST3, MICU2, MLF1, MMADHC, MMP10, MMP12, MORC3, MPPED2, MRC2, MRPL1, MRPL13, MRPL45, MSL1, MSX2, MTCL2, MTM1, MT-RNR1, MXRA5, MXRA5Y, MYL12A, MYL12B, MYL6, MYLIP, MT-ND5, MT-ND6, NDST1, NDUFA1, NDUFB5, NDUFS5, NEK3, NF1 (PMID 39719251)
- NFKBIZ, NINJ1, NKX3-1, NLGN2, NPC2, NPIPB11, NR4A1, NR4A1AS, NRARP, NRAS, NT5DC4, NT5E, NTRK2, NUAK1, NUDCD1, NUDT11, OAT, OBI1, ODC1, OLFM4, OLFML2A, ORC3, ORMDL3, OTUD1, OVOL1, P2RX5, P4HA1, PADI1, PADI3, PAIP2B, PCGF2, PDCD10, PDCL, PDE5A, PDP1, PELI2, PER2, PFDN4, PFKFB3, PGAP1, PGRMC1, PHETA1, PHIP, PHLDB1, PIM1, PLEKHM3, PLEKHO1, PLOD2, PLPP3, PLS3, PLXDC2, PMAIP1, PMEPA1, POLR2K, POMP, PPM1H, PPP2R2B, PRAG1, PRELID3B, PRKCD, PRKCQ, PROS1, PRR9, PSD3, PSG3, PSG6, PSG9, PSMA2, PSMA4, PSMA5, PSMB3, PSMB5, PSMC6, PSMD1, PSMD10, PSMD3, PTGER4, PTHLH, PTPN3, RAB29, RAB32, RANBP2, RARS1, RARS2, RBIS, RBX1, RGCC, RGL3, RGS2, RHEB, RHOBTB1, RHOBTB3, RIGI, RIPK2, RLF, RNF139, RNF144A, RNF19A, RNF44, RP2, RPF2, RPL19, RPL21, RPL21P62, RPL23, RPL24, RPL26, RPL30, RPL31, RPL34, RPL35A, RPL39, RPL7, RPL9, RPS10, RPS25, RPS27, RPS3A, RPS3AP6, RPS6KC1, RRAS2, RSKR, RSL24D1, RUNX2, RWDD1, SAMD9, SAR1A, SASH1, SC5D, SCOC, SCPEP1, SCYL2, SEC11A, SELENOF, SELENOI, SEMA6D, SEPTIN6, SEPTIN7, SERPINE1, SERPINI1, SERTAD4, SF3B6, SFMBT2, SIK1, SLC25A24, SLC25A25, SLC26A11, SLC44A3, SLC66A3, SLFN12 (PMID 39719251)
- SLFN12L, SMARCA1, SMCO4, SMIM30, SMOC2, SNX2, SOCS3, SOWAHC, SOX9, SPIN2B, SPTLC1, SRF, SRP14, SRRM3, SSBP1, SSH1, ST3GAL1, ST3GAL5, STARD13-AS, STARD3, STARD3NL, STAT5A, STMN3, STON1, STX12, SUB1, SUGT1, SUMO1, SYNGR1, TAF7, TAOK1, TARS1, TBC1D23, TBC1D9, TBKBP1, TCAF2, TCEAL9, TDG, THEMIS2, THNSL2, TIPARP, TM2D1, TMEM126B, TMEM14C, TMEM176A, TMEM176B, TMEM59, TMEM60, TMEM86A, TMEM98, TMEM9B, TMSB4X, TNFSF14, TPM1, TPM4, TPST1, TRAF3IP3, TREML2, TSHZ3, TSPOAP1, TSPYL5, TTYH3, TUBB2A, TUSC3, TVP23B, TYW2, UAP1, UBB, UBD, UBXN10, UGCG, UGP2, UQCRB, UQCRH, VAT1, VAV2, VBP1, VEZT, VIPR1, VIT, VPS13A, VPS29, VPS35, VPS50, VTA1, VTCN1, WHRN, WIPF2, WNK2, XPR1, ZBTB18, ZBTB6, ZC3H15, ZC3HAV1, ZDHHC11, ZDHHC11B, ZFAND5, ZFAND6, ZFP36, ZFP36L1, ZFP37, ZFTA, ZMPSTE24, ZNF22, ZNF280D, ZNF320, ZNF365, ZNF396, ZNF404, ZNF426-DT, ZNF429, ZNF433, ZNF546, ZNF682, ZNF71, ZNF92, ZRANB2-DT, ZZZ3 (PMID 39719251)
- AARS1, ABCA5, ABRAXAS1, ACAP2, ACSL3, ADAM17, ADGRA2, ADPRM, AKAP13, AKAP9, ALG11, ALG13, ALG5, AMOTL2, APPBP2, ARHGAP26, ARHGEF2, ARMCX1, ARMCX3, ATF2, ATF3, ATF6, ATG12, ATP2A2, ATP8A1, AZI2, AZIN2, BAZ2B, BTG1, C17orf107, CALR, CANX, CARD8, CASK, CCDC144BP, CCDC152, CCDC191, CCDC50, CCDC90B, CD55, CEBPG, CEP95, CERS6, CGRRF1, CHD2, CLCN3, CLDN1, CLIC4, CLK1, CLK4, CNST, CPEB3, CREBRF, CRELD2, CSNK1G1, CSRNP2, CTAGE4, CTSC, DCTN4, DLG1, DNAJB11, DNAJC18, DNAJC3, DOCK8, DSG3, EGFR, EIF2A, EPB41L4A-AS1, EPC2, ERAP1, ERO1B, ERP44, ERRFI1, ESRP1, FAM107B, FAM13B, FAM149B1, FBXL4, FLRT3, FNBP1L, FNDC3A, GABRP, GALC, GALNT7, GCC2, GFPT1, GOLGB1, GPRC5A, GTF2H1, HBP1, HCAR2, HDLBP, HEATR5A, HMBOX1, HNRNPLL, HSP90B1, HSP90B2P, HSPA9, HYOU1, IARS1, IBTK, IDH1, IFRD1, IL20RB, INVS, JMY, KAT6B, KDM3A, KLHDC7B, KLHL24, KMT5B, LARP1B, LMAN1, LMO7, LNX1, MACO1, MAGT1, MANF, MAP1LC3B, MARF1, MBNL2, MBTD1, MIA2, MIA3, MICAL2, MINDY2, MIR22HG, MKNK2, MOSPD2, MRRF, MTMR4, NBAS, NBPF1, NBPF10, NBPF8, NBR2, NEDD4, NFE2L1, NPHP3-ACAD11, NPIPA5, NPIPB6, NR1D2, NUB1, NUCB2, OCLN, OFD1, OGA, OSBPL9, PCK2, PCMTD1 (PMID 28595984)
- PCMTD2, PDIA3, PDIA6, PHF21A, PIGA, PJA2, PLPP5, POLR3C, PPP1R12B, PRKAB2, PRR15, PRSS16, PTPRH, RAB11FIP1, RAB38, RAB3GAP1, RALGPS2, RASA2, RB1CC1, RCAN1, RCOR3, RIOK3, RMND1, RND3, RNF144B, RPL28, RPS6KA5, RSAD2, SAMD9L, SARAF, SARS1, SCEL, SDCCAG8, SEC11C, SEC31A, SEC63, SEL1L, SELENOS, SENP7, SERINC1, SERP1, SETX, SKIL, SLC16A1, SLC25A36, SLC30A1, SLC33A1, SLC38A2, SLC46A1, SMG1, SNHG32, SOS2, SPG11, SSPN, SSR3, ST7L, STT3B, STX16, STX17, STX19, STX7, SULT1E1, SWT1, SYBU, TAF1D, TBC1D8B, TBCK, TCAIM, TCEA1, TCP11L2, TGIF1, TIA1, TLR3, TMC7, TMED10, TMED7-TICAM2, TMEM125, TMEM131L, TMEM139, TMEM260, TMEM263, TMEM39A, TMEM50B, TMEM87B, TNKS2, TOM1L1, TOR1AIP2, TP53INP1, TPP2, TRAM1, TRIM2, TRIM5, TRMT10B, TSTD2, TTC17, TVP23C-CDRT4, TYW5, UBE2H, UGDH, USO1, USP25, UTP14C, VAMP4, VEZF1, VPS8, WARS1, WASHC2C, WDR19, WDR41, WDR48, WIPI1, WSB1, XBP1, XPOT, YPEL5, ZBTB21, ZBTB38, ZCCHC7, ZFAND1, ZFR, ZKSCAN1, ZMYM2, ZMYM5, ZNF121, ZNF140, ZNF189, ZNF211, ZNF24, ZNF268, ZNF277, ZNF33B, ZNF410, ZNF548, ZNF561, ZNF638, ZNF664, ZNF84, ZSCAN26 (PMID 28595984)
- ABHD12, ACBD7, ADAMTS6, ADAMTSL3, AFAP1L2, ALPK2, ANO2, ANXA3, APMAP, ARHGEF5, ARL10, ARSI, ASNS, ATRN, BACE2, BMPER, BPNT2, BTBD3, C3orf62, CACNG4, CCDC80, CD274, CDH13, CDK6, CDS2, CENPK, CFAP44, CHST11, COL4A1, COL4A2, CPT1C, CRLS1, CRNKL1, CST3, CTSF, ACKR3, DACT1, DAPK1, DDRGK1, DEPDC1B, DGKI, DHX29, DIAPH2, DIMT1, DIP2C, DNAAF9, DNAJA4, DNALI1, DPP7, DRC11, DSTN, DTD1, EMB, ENTPD6, EOGT, ERAP2, ERCC8, ERV3-1, ESF1, EXPH5, EYA2, F2RL2, FADS3, FAM111B, FBLN1, FBXO25, FKBP1A, FSTL3, GAS6, GFRA1, GINS1, GLIS3, GPCPD1, GPX7, GZF1, HACL1, IGF2BP1, IL6ST, ILDR2, IPO11, IQGAP3, ITPA, KAT14, KIAA1328, KIF15, KIF16B, KIF20B, KIF27, KIF2A, KIZ, KRT17, LARGE1, LIF, LINC00665, LSR, MACROH2A2, MAP3K1, MCAM, MCM8, MEGF8, MGME1, MIER3, MIR600HG, MKKS, MMP24, MPV17L, MSLN, MT1E, MT1L, MTREX, NANP, NAPB, NAA20, NDUFAF5, NDUFS4, NSFL1C, NUP210, P3H2, PAM, PAMR1, PAX6, PBX3, PCDHB5, PDPN, PDZK1, PHF7, PLAGL1, PLCB4, PLK2, PLPP4, PLXNA2, POGLUT2, POLR3F, PPIP5K1, PPP2R3A, PPWD1, PRICKLE1, PRNP, PSMF1, PTPRA, PTPRB, PTPRG, PYGB, PYROXD1, RALGAPA2, RASEF, RBBP9, RBMS3, S1PR1, SDR42E1 (PMID 22714537)
- SEC23B, SECTM1, SERP2, SGTB, SIM2, SIRPA, SLAMF7, SLC10A4, SLC25A37, SLC35F3, SLC38A5, SLC38A9, SLC4A11, SLCO3A1, SLX4IP, SNORD116-11, SNORD116-13, SNORD116-22, SNORD116-25, SNORD116-28, SNORD116-29, SNRPB2, SNRPN, SNX5, SREK1IP1, SRXN1, STK33, STK35, TAGLN, TAS2R4, TASP1, TBC1D20, TENM3, TGFBR1, THBS2, TIMP3, TMA7, TMEM117, TMEM230, TMEM255A, TMOD2, TMSB15B, TMX4, TRAPPC13, TRAPPC2, TRMT6, TUBA4A, UGGT2, USP2, VLDLR, WTAP, XKR6, XRN2, ZBTB26, ZC4H2, ZEB1, ZNF133, ZNF137P, ZNF154, ZNF215, ZNF239, ZNF250, ZNF252P, ZNF287, ZNF33A, ZNF343, ZNF382, ZNF483, ZNF485, ZNF493, ZNF518B, ZNF577, ZNF585A, ZNF585B, ZNF608, ZNF623, ZNF660, ZNF701, ZNF732, ZNF772, ZNF83, ZNF844, ZSWIM6 (PMID 22714537)
- AADAC, ADGRL1, AHSP, AMOTL1, ATG10-AS1, B3GLCT, BANK1, C2orf68, CADM2, CCNB3, CD44, CD59, CFAP54, CHSY3, CLBA1, CLDN3, CRMP1, CSNK1E, CT45A3, CTSZ, DEFB1, DIRAS3, DLGAP1-AS1, DNAAF11, DPAGT1, ENTPD5, ERBB3, ERVH48-1, FAM114A2, FBXO4, GAL, GFUS, GMPPA, GRK2, H4C7, HDDC3, HLA-A, HLA-B, HLA-DRA, HLA-H, HLA-J, HUS1B, IGF1R, IGFBPL1, KC6, KCNC4, KIAA0825, KLHDC1, L3MBTL3, LINC00648, LINC00857, LINC01116, LTBP1, MCL1, MDH1B, MED11, MIR1-1, MIR1258, MIR33A, MIR381, MIR4694, MRPL12, MSMB, NEMP2, NEUROG2, NFX1, NKAPL, OR10W1, OR5V1, OR6T1, PABPC4, PARP12, PEX11A, PHPT1, PLAC1, PLCB3, PLCL1, PLPPR4, PPIAL4A, PTP4A3, PTPRM, RAD51B, RASGRP3, RHPN2, RIMKLBP1, RNA5SP269, RNASE10, RNF128, RNU7-63P, RNY4P3, RPLP0P2, S100A10, SERGEF, SGK1, SHISA3, SLC25A10, SLC25A42, SLCO5A1, SNORD114-4, SRP14-DT, SYNGAP1, TADA3, TBC1D3B, TBC1D3P2, TCTN3, TMEM143, TMEM147, TUBB1, UBE2D4, VEPH1, VGLL3, ZCCHC14, ZFP36L2, ZNF735, ZNF831 (PMID 25879800)
- MIR1246, MIR1270, MIR1307, MIR139, MIR140, MIR145, MIR1587, MIR15A, MIR15B, MIR17, MIR183, MIR187, MIR190A, MIR190B, MIR192, MIR193B, MIR196B, MIR197, MIR206, MIR2115, MIR2116, MIR219A1, MIR224, MIR25, MIR28, MIR298, MIR29B1, MIR301A, MIR302A, MIR30B, MIR31, MIR3133, MIR3136, MIR3156-1, MIR3161, MIR3168, MIR3178, MIR331, MIR335, MIR339, MIR33B, MIR361, MIR3651, MIR3667, MIR3686, MIR374B, MIR3920, MIR3934, MIR4255, MIR4285, MIR4298, MIR4308, MIR4311, MIR4421, MIR4423, MIR4436B1, MIR4445, MIR4480, MIR4482, MIR4485, MIR4501, MIR4502, MIR4503, MIR452, MIR4531, MIR4533, MIR454, MIR4636, MIR4645, MIR4664, MIR4699, MIR4700, MIR4712, MIR4725, MIR4726, MIR4753, MIR4762, MIR4765, MIR4777, MIR4778, MIR4796, MIR4797, MIR4800, MIR490, MIR5002, MIR5091, MIR513A1, MIR513B, MIR5191, MIR542, MIR548T, MIR552, MIR5704, MIR589, MIR625, MIR660, MIR766, MIR874, MIR877, MIR891A, MIR934, MIR96, MIRLET7A2, MIRLET7F1, MIRLET7F2 (PMID 28972549)
- ACKR3, ADCK2, ANGPTL4, ARHGAP18, C2CD2L, CAD, CDCA8, COL13A1, DDR1, DEPDC1, F2RL1, FABP4, FCHSD2, GNPNAT1, H4C3, HEG1, HOXD4, HYAL2, ISG20, KLF2, LAMB3, LIPG, MCM5, MFSD12, MON1B, MPZL2, P3H4, PDIA4, PLAUR, PLD1, PPAN, PPRC1, PRMT1, PWP2, RARA, RIOK1, RPUSD2, RRM2, SELENOW, SNCAIP, ST6GALNAC4, STEAP1, SULF2, SULT1B1, TCF15, TK1, TNFRSF6B, TRIB3, UXS1 (PMID 20371982)
- AKT1, ARHGAP5, ARHGDIA, AURKB, BAG1, BAX, BCL2L1, BNIP3, CAPN2, CASP2, CASP7, CD40LG, CTTN, DAD1, DAXX, DFFA, EFNA4, ERCC2, FASTK, GNB2, JUP, LIG1, MAPKAPK3, MCM2, MCM7, MGMT, NRGN, PCNA, PDCD6, PI4KA, PLCG1, POLG, POR, PRKACA, RFC1, RFC2, RHOB, RPS6KA1, SFN, SLC2A1, TOP2A, TRAF3, TSC2, TYK2, YWHAH (PMID 12760830)
- APCDD1L, ARNT2, BEX1, BGN, BST2, CCNA1, CDH11, COL3A1, COL4A5, CPA4, DHRS2, DKK1, DUSP2, ELOVL4, FAT4, FMOD, FST, GABRA3, GALNT5, GOLGA7B, HTRA3, IFI27, IL7R, ITGA11, LAMA1, MME, PLEKHG4B, PNMA2, POSTN, PRXL2A, PTN, RTL5, SHISAL1, SLC18A3, SLC7A14, SLIT2, TLR4, TPGS2, TSPAN18, UNC5B, VSTM2L, WLS (PMID 35954277)
- ADIRF, ALDH1A3, AOC1, CAMK2G, CAPNS1, CDC20, CTSH, CYP1B1, DHRS3, EFNB2, EMP1, GJA1, HSD11B2, ID1, ID2, ID3, IFIT1, IFITM3, IGFBP2, IGFBP3, ITGB6, MED21, MYL9, NRIP1, PLAAT3, POLR2E, PSCA, PSMB8, SAA2, SERPINB1, SERPINB4, SOX4, TNC, TNFAIP2, TNFSF10, TP53I3, TRIM31, UBE2L6 (PMID 12727804)
- CLMN, FYB1, GPRC5D, H1-3, H1-4, H2AC12, H2AC16, H2AC6, H2AC7, H2AC8, H2BC10, H2BC11, H2BC13, H2BC3, H2BC4, H2BC5, H2BC8, H2BP1, H3C11, H3C2, H3C4, H3C8, HCP5, HMX2, ICAM2, IL16, MICA, MMRN1, PIK3CG, SNORD29, TENT5C, TXNDC5, VAV3 (PMID 24516582)
- ABCG2, ACTA2, ACTC1, AFP, ALB, BCL2, BMP4, BMP5, CD34, CD9, CDH5, CDK20, CRIPTO, DNMT3B, ENO2, FGF2, FOXA2, GATA2, GATA4, GFAP, MATN1, MSX1, NANOG, NEFH, NES, NEUROG3, NODAL, NOTCH2, POU5F1, TBXT, TUBB3, WNT3 (PMID 19615344)
- AXIN2, CHCHD10, COA3, CRB2, DIS3L, DKC1, EXOSC8, EZH2, FANCA, FANCB, FANCC, FBL, GLIPR2, HEATR1, JAG1, MTG1, MTG2, NDUFA7, NHP2, NOL6, NOP56, OXA1L, POLR1A, POLR1E, PPARGC1B, RRP9, RUVBL1, TIAM1, TLR2, UQCC2, WDR4 (PMID 36989763)
- CCND2, CDC25B, CREBBP, DDB2, DUSP6, ENDOG, FEN1, GBP2, IFITM2, ISG15, ITGB4, KLF4, LMNB2, LY6E, MAD2L1, MMP1, MSH5, MXD1, NFKB1, POLD1, POLE, PTPRF, RARG, RELA, REV3L, TNF, TP53, TRAP1, UNG, XPC (PMID 12377979)
- MIR106A, MIR1275, MIR151A, MIR210, MIR22, MIR3125, MIR3126, MIR3151, MIR378A, MIR378E, MIR378G, MIR4324, MIR4488, MIR4507, MIR4516, MIR4530, MIR455, MIR4668, MIR4690, MIR4728, MIR4748, MIR4763, MIR595, MIR656, MIR663A, MIR6763, MIR6813, MIR6826, MIR6894, MIR7114 (PMID 29207610)
- ADGRF1, CXCL10, FGFBP1, H1-5, H2AC11, H2AC4, H2BC14, H2BC21, H3C1, H4C1, HHIP, IFI44, IFI44L, IFI6, IFITM1, IFNK, MX1, MX2, OAS2, PALMD, S100A8, SERPINB3, SKP2, SLITRK6, VCAN, WDR17, XAF1, ZBED2 (PMID 23876855)
- CTNND1, ITGA10, ITGA6, ITGB1, MIR10B, MIR125A, MIR126, MIR127, MIR134, MIR135B, MIR143, MIR146B, MIR148A, MIR155, MIR181C, MIR181D, MIR196A2, MIR205, MIR222, MIR34A, MIR34C, MIR373, MIR98, MIRLET7B, MIRLET7C, MIRLET7E, MIRLET7I, MTSS1 (PMID 24431212)
- APOL3, ARHGDIB, CCND1, CD24, CD74, CDH1, CLDN4, DSP, ELF3, EPCAM, FLT1, GATA3, GDF15, GSS, GSTO1, ICAM1, KLK7, KRT13, KRT5, KRT6C, KRT8, PLAAT4, PRSS8, SLC2A3, SOD1, SPINT2, TM4SF1 (PMID 12634122)
- AURKC, CARM1, CDK1, CDYL, CIITA, DOT1L, ESCO2, HDAC10, HDAC3, HDAC6, KAT2B, KDM4A, KDM4C, KDM6B, KMT5A, MBD2, NEK6, PAK1, POLQ, RAD54L2, RPS6KA3, SETD1A, SETD2, SETD3, SETD7, SUV39H1 (PMID 32844245)
- ANKRD13A, BMERB1, CALN1, CNR2, DHX57, FCRLB, FSCN3, IL1RN, KIAA0087, LRP11, LY6G6C, MALSU1, MAPK8IP3, MEX3B, NPBWR2, NRG4, POTEB, SPANXA2-OT1, STARD9, ULK4, ZNF624 (PMID 21457566)
- APCDD1, ATOH8, ATP1A2, ATP1B2, CA11, CACNG8, CAMK1D, CNTN2, CPXM1, FZD8, IGSF11, KCTD12, KLHDC8A, MAP2K6, MTCO2P12, RAB7B, RYR2, SCRG1, SFRP1, TRIL, TSPAN11 (PMID 37939567)
- ACKR1, CCL2, CRABP2, CXCL1, CXCL2, EGR1, IL6, JUNB, KRT15, KRT19, L1CAM, MAP2K1, NME1, PGF, PLAU, PML, TNFAIP6 (PMID 12016162)
- ALOX5AP, COL1A1, GATA6, HMGCS1, HTRA1, IGFBP5, ITGB3, MARCKS, MMP2, MYLK, NDFIP2, NUP88, PEX14, PRKCA, PSMB1, SMAD7, TCF12 (PMID 16507463)
- AS3MT, FASN, GGCT, GSR, IRS2, LEP, LPIN1, LPIN2, LPL, OPLAH, PKM, SLC2A4, SREBF1 (PMID 37956786)
- BAMBI, CBX2, CBX5, CD4, CUTA, CXCL12, HERC1, HRH2, IER2, NFIC, PILRA, PKLR, RAMP2 (PMID 17879257)
- CALML5, CST2, DSC1, FABP5, KRTDAP, LRIG1, RPTN, RYR1, S100A12, S100A2, S100A7, S100A9, SPRR3 (PMID 28713220)
- ADAMTS1, CENPE, IL1A, INSIG1, JAK1, MMP13, MYC, PHLDB2, PTPN11, TFAP4, TPR, WNT5A (PMID 12679051)
- ABCC3, ACADL, ATM, BBOX1, CLDN2, CXCL11, GSTM2, PPARGC1A, PPM1D, PPP1R13B, TP53BP2 (PMID 39900124)
- ADAMTS5, CEMIP, CLDN11, DAB1, MIR503HG, RGS4, SOCS2, SOCS2-AS1, SPHKAP, TNFRSF19, TRPC6 (PMID 25493608)
- CCNE2, CDK4, CXCL14, EXOSC2, NOL5, NOLC1, PIK3R3, TFDP1, TGFB2, TGFBR2, TNFRSF21 (PMID 20886546)
- ATR, CDKN1B, E2F1, ERCC4, LIG3, NFKBIA, PARP1, RAD50, RAD51, RRM2B (PMID 37762697)
- ALDH3B1, CHDH, CYP51A1, MGST1, NADK, PIGQ, XYLT2 (PMID 38100851)
- DDX3X, FMR1, FXR1, OXSR1, STK11, TARBP1, TXN (PMID 38096740)
- CACNA1C, ERCC1, KCNE1, KCNQ1, NTHL1, SCN5A (PMID 21776218)
- GCHFR, HOXB2, IRS1, PLCE1, TCEAL8, TRPV4 (PMID 24570342)
- BRINP1, C1QTNF6, SACK1A, NEFL, ZSCAN12 (PMID 18448484)
- FLG, IVL, SPRR1A, SPRR1B, TGM1 (PMID 11485391)
- MIR141, MIR200A, MIR200B, MIR200C, MIR429 (PMID 21292642)
- BTN3A1, CTDSP1, FGFR1, TRIB2 (PMID 21281968)
- CPT1A, HIF1A, MIR182, MIR802 (PMID 30334557)
- EPHB4, HOXD3, ILK, LAMB1 (PMID 10910055)
- APEX1, FOS, JUN (PMID 12076508)
- BPIFA1, MUC5AC, MUC5B (PMID 32201329)
- FOXN1, KRT1, KRT10 (PMID 23566955)
- FTO, MIR3147, YTHDF3 (PMID 37061066)
- HECTD4, KCNQ5, SLC22A17 (PMID 31004932)
- ADIPOQ, PLIN1 (PMID 23650128)
- ALKBH5, CCN1 (PMID 37682722)
- ATRAID, HAPLN1 (PMID 38447685)
- BRCA1, MTHFR (PMID 30664189)
- CCR7, IL13 (PMID 12676792)
- CDH12, PRDX1 (PMID 28336213)
- CXCL9, TGFB1 (PMID 19349368)
- CYBB, NDUFA13 (PMID 27908234)
- CYP3A4, RXRA (PMID 15833926)
- DNMT1, DNMT3A (PMID 17107663)
- DUOX1, DUOXA1 (PMID 29031483)
- DUSP5, KLF6 (PMID 39265400)
- ESR1, GREB1 (PMID 17283378)
- FHIT, WWOX (PMID 23618899)
- FTH1, FTL (PMID 22692362)
- G6PC1, SELENOP (PMID 24535192)
- GSK3B, SLC17A6 (PMID 39842615)
- MIR92B, MIR939 (PMID 32066060)
- MLH1, MSH6 (PMID 23804311)
- P2RX4, P2RY2 (PMID 21357385)
- SIRT1, SP1 (PMID 33360347)
- TERT, WT1 (PMID 16966277)
- ABCA1 (PMID 31150806)
- ATP2A1 (PMID 33241020)
- BIRC5 (PMID 16497974)
- CASP9 (PMID 38228842)
- CAT (PMID 16600567)
- CDC25A (PMID 17545210)
- CDH2 (PMID 24816914)
- CDKN1A (PMID 20036271)
- CDKN2A (PMID 11825526)
- CHUK (PMID 29528074)
- CYP1A1 (PMID 28189647)
- DDB1 (PMID 19382146)
